TNS1: pathway-derived functional interactions
Reactome functional interaction network. Organism: Homo sapiens.

TNS1 is functionally linked, without direction, to [same complex, shared input] ILK, LIMS1, PARVA.